(R)-N(6)-lipoyl-L-lysyl-[lipoyl-carrier protein] (cpd42024) in ModelSEED biochemistry

Formed in:
- (R)-N(6)-lipoyl-L-lysyl-[glycine-cleavage complex H protein] + L-lysyl-[lipoyl-carrier protein] <=> L-lysyl-[glycine-cleavage complex H protein] + (R)-N(6)-lipoyl-L-lysyl-[lipoyl-carrier protein] (rxn49061)
- Lipoyl-AMP + L-lysyl-[lipoyl-carrier protein] <=> AMP + 2 H+ + (R)-N(6)-lipoyl-L-lysyl-[lipoyl-carrier protein] (rxn49351)
- ATP + (R)-Lipoic acid + L-lysyl-[lipoyl-carrier protein] <=> PPi + AMP + H+ + (R)-N(6)-lipoyl-L-lysyl-[lipoyl-carrier protein] (rxn52782)
- Lipid hydroperoxide + (R)-N(6)-dihydrolipoyl-L-lysyl-[lipoyl-carrier protein] <=> H2O + Alcohol + (R)-N(6)-lipoyl-L-lysyl-[lipoyl-carrier protein] (rxn55297)